Canonical pathways derived using the IPA tool
Identification of Novel Diagnostic and Prognostic Gene Signature Biomarkers for Breast Cancer Using Artificial Intelligence and Machine Learning Assisted Transcriptomics Analysis. Zeenat Mirza, et al. Cancers (Basel). 2023 Jun;15(12). PMC10296674, F3

Canonical pathways derived using the IPA tool. (A) Kinetochore metaphase signaling pathway, (B) PTEN pathway overlapped with breast cancer associated genes

Candidate Homo sapiens genes, from OCR of the figure and alias matching: SHC1, PTEN, PREX2, SHARPIN, BAD, BCL2, CCND1
